Type: protein
Organism: Homo sapiens

Curated causal relations that act on it:
LMX1A (LIM homeobox transcription factor 1-alpha) increases the expression of [this protein] by transcriptional regulation.
  Evidence (PMID 30770393; Mus musculus): Lmx1a drives [this protein] expression in the cortical hem through activation of a conserved intronic enhancer. Lmx1a knockdown abolishes activation of the [this protein] enhancer in the cortical hem

Regulated entity: CUX2
Identifier: O14529
Protein name: Homeobox protein cut-like 2